Pathway figure: Key components and potential pharmacological targets of Wnt signaling implicated in orofacial clefts
Paper: Wnt signaling in orofacial clefts: crosstalk, pathogenesis and models. Kurt Reynolds, et al. Dis Model Mech. 2019 Feb 1;12(2):dmm037051. PMC6398499, F1
Text mining of the figure suggests these Homo sapiens genes: PORCN, WNT5A, WNT9B, FZD1, FZD2, RSPO2, ROR2, RYK, PRICKLE1, CTNNB1, LEF1, TEF, MSX1, WLS, LRP6, GSK3B

Caption: Key components and potential pharmacological targets of Wnt signaling implicated in orofacial clefts. Wnt proteins are lipid modified by Porcn and secreted in the extracellular matrix by Wls from the Wnt-producing cells. Wnt9b and Wnt5a are representative orofacial cleft-associated ligands in the canonical and non-canonical Wnt signaling pathways, respectively. In the canonical pathway, Wnt9b may bind to receptor Fzd1/Fzd2 and co-receptor Lrp6, which respectively recruit Dvl and Axin proteins, disrupting the β-catenin destruction complex that includes the glycogen synthase kinase Gsk3β in the Wnt-responding cells. This leads to intracellular accumulation of β-catenin and its translocation to the nucleus, where, together with the Tcf/Lef1 transcription factors, it regulates the expression of downstream target genes that are critical during lip and palate formation, such as Msx1 and Msx2. The Lrp6 co-receptor can be regulated positively by Rspo2 and negatively by Dkk proteins. In the non-canonical pathway, Wnt5a binds to co-receptor Ror2 and/or Ryk to suppress Prickle1, which in turn activates Dvl proteins (involved in both canonical and non-canonical pathways) and facilitates the cytoskeletal rearrangements during palatogenesis. It is unclear whether Wnt5a also binds to Fzd/Lrp proteins to regulate canonical Wnt signaling during orofacial development. The key components of the signaling cascade that are underlined in the diagram could be targeted by small molecules to modulate Wnt signaling. Orofacial cleft-associated signaling molecules are marked with symbols according to their resulting phenotype (see figure key).
